rhamnosyltransferase
KEGG ortholog K12991
Symbol: rfbG
EC: 2.4.1.-

[Functional classification]
KEGG Orthology (KO) > Brite Hierarchies > Protein families: metabolism > Lipopolysaccharide biosynthesis proteins
Lipopolysaccharide biosynthesis proteins > O-antigen repeat unit

[Cross-references]
COG: COG0463
CAZy: GT2

[References]
Morona R et al. Characterization of the rfc region of Shigella flexneri. J Bacteriol 176:733-47 (1994) PMID:7507920
